MNXR130859: trypsin

Reaction: benzylthiol + D-Val-Leu-Lys = D-Val-Leu-Lys-thiobenzyl ester + H2O
Not balanced or not checked.
EC numbers: 3.4.21.4 (trypsin)

The same reaction in each source database:
- SABIO-RK 11858: H2O + D-Val-Leu-Lys-thiobenzyl ester = Benzylthiol + D-Val-Leu-Lys
